SPOP and CUL3 Modulate the Sonic Hedgehog Signal Response Through Controlled Degradation of GLI Family Transcription Factors
SPOP and CUL3 Modulate the Sonic Hedgehog Signal Response Through Controlled Degradation of GLI Family Transcription Factors. Patricia A. Umberger, et al. Front Cell Dev Biol. 2021;9:710295. PMC8362800, F2

A simplified diagram of the vertebrate HH signaling pathway. In the off state (left), Patched1 (PTCH1) represses Smoothened (SMO) by inhibiting its entry into the primary cilium (PC). GLI2/3 effectors are targeted for partial processing into repressor forms (GLI2/3R) following sequential phosphorylation via PKA, GSK3(β), and CK1. SUFU binds GLI2/3FL in the cytoplasm and nucleus. SHH binding to PTCH1 (right) triggers its endocytosis, enabling SMO to oligomerize and enrich in the PC. GLI2/3 proteins are activated (GLI2/3A) through alternate phosphorylation events (PKA, CK1), causing dissociation from SUFU and entry into the nucleus to induce target genes (including Gli1 and Ptch1). CRL3-SPOP tunes the GLI response by targeting nuclear GLI2/3A for degradation.

Text mining of the figure suggests these Homo sapiens genes: SUFU, SMO, GLI2, PTCH1, SPOP, GLI1, SHH
Text mining of the figure suggests these Mus musculus genes: Sufu, Smo, Gli2, Ptch1, Spop, Gli1, Shh
